MNXR99781: reaction in the MetaNetX namespace

Reaction: UDP (MNXM1102128) + Lndl4fn4m2masn (MNXM164896) = UDP-alpha-D-galactose (MNXM1104754) + Ndl4fn4m2masn (MNXM165002)
Not balanced or not checked.
Compounds:
- UDP (MNXM1102128; chebi:58223), C9H11N2O12P2, charge -3, SMILES O=C1C=CN([C@@H]2O[C@H](COP(=O)([O-])OP(=O)([O-])[O-])[C@@H](O)[C@H]2O)C(=O)N1
- Lndl4fn4m2masn (MNXM164896; biggM:lndl4fn4m2masn)
- UDP-alpha-D-galactose (MNXM1104754; chebi:66914), C15H22N2O17P2, charge -2, SMILES O=C1C=CN([C@@H]2O[C@H](COP(=O)([O-])OP(=O)([O-])O[C@H]3O[C@H](CO)[C@H](O)[C@H](O)[C@H]3O)[C@@H](O)[C@H]2O)C(=O)N1
- Ndl4fn4m2masn (MNXM165002; biggM:ndl4fn4m2masn)

The same reaction in each source database:
- BiGG G14N10g: H+ + UDP C9H11N2O12P2 + Lndl4fn4m2masn[g] = UDPgalactose + Ndl4fn4m2masn[g]
